Protein disulfide (cpd12139) in ModelSEED biochemistry

formula C7H9N3O3R2S2, charge 0, mass 249.0; SMILES *NC(=O)[C@H]1CSSC[C@@H](NC(*)=O)C(=O)N1

Synonyms: [protein]-disulfide

KEGG C02582; BiGG protds

Formed in:
- NAD + Protein dithiol <=> NADH + H+ + Protein disulfide (rxn06525, EC 1.8.1.8)
- NADP + Protein dithiol <=> NADPH + H+ + Protein disulfide (rxn06526, EC 1.8.1.8)
- Oxidized glutathione + Protein dithiol <=> 2 GSH + Protein disulfide (rxn06527, EC 1.8.4.2)
- 2-C-methyl-D-erythritol2-4-cyclodiphosphate + Protein dithiol <=> H2O + H+ + 1-Hydroxy-2-methyl-2-butenyl 4-diphosphate + Protein disulfide (rxn06991, EC 1.17.4.3)
- Lipid hydroperoxide + Protein dithiol <=> H2O + Alcohol + Protein disulfide (rxn48593)
- ATP + Protein dithiol + [peroxiredoxin]-S-hydroxy-S-oxy-L-cysteine <=> ADP + Phosphate + H+ + Protein disulfide + [peroxiredoxin]-S-hydroxy-L-cysteine (rxn49149)
- Protein dithiol + [DsbA protein]-disulfide <=> Protein disulfide + [DsbA protein]-dithiol (rxn49228)
- trdox + Protein dithiol <=> Protein disulfide + thioredoxin-dithiol (rxn49367)
- O2 + Protein dithiol <=> H2O2 + Protein disulfide (rxn54614)
- Protein dithiol + [DsbD protein]-disulfide <=> Protein disulfide + [DsbB protein]-dithiol (rxn55090)
Consumed in:
- H2O + Vitamin K1 + Protein disulfide <=> Vitamin K1 oxide + Protein dithiol (rxn48862)
- 3 H2O + H2S + Protein disulfide + 2 Sulfur-Acceptors <=> 4 H+ + Sulfite + Protein dithiol + 2 Donor-H2 (rxn53194)
- Protein disulfide + Phytonadiol <=> Vitamin K1 + Protein dithiol (rxn54348)